A biochemical reaction

Equation:
1,2-Diacyl-sn-glycerol + S-Adenosyl-L-methionine <=> Diacylglycerylhomoserine + 5'-Methylthioadenosine

Compounds:
- S-Adenosyl-L-methionine (C00019, C15H22N6O5S)
- 5'-Methylthioadenosine (C00170, C11H15N5O3S)
- 1,2-Diacyl-sn-glycerol (C00641, C5H6O5R2)
- Diacylglycerylhomoserine (C18168, C9H13NO7R2)

Substrate-product pairs:
- S-Adenosyl-L-methionine / 5'-Methylthioadenosine (RC00021)
- 1,2-Diacyl-sn-glycerol / Diacylglycerylhomoserine (RC01091)

Pathways:
- Glycerophospholipid metabolism (map00564)

Name of this reaction: S-adenosyl-L-methionine:1,2-diacyl-sn-glycerol 3-amino-3-carboxypropyltransferase
KEGG reaction R09072

Orthologs:
- betaine lipid synthase (BTA1, K13621)
- S-adenosylmethionine-diacylglycerol 3-amino-3-carboxypropyl transferase (btaA, K13622)

Comment:
- S-adenosylmethionine-diacylglycerol 3-amino-3-carboxypropyl transferase
